EC 2.6.1.88: methionine transaminase (BRENDA)
Reaction: L-methionine + a 2-oxo carboxylate = 2-oxo-4-methylthiobutanoate + an L-amino acid
Class: Transferases > Transferring nitrogenous groups > Transaminases
Synonyms: BcaT, BCAT4, branched-chain amino acid aminotransferase, branched-chain aminotransferase4, KMAT, methionine aminotransferase, TyrAT, tyrosine aminotransferase, YbdL
BRENDA pathways: leucine metabolism; methionine metabolism
KEGG pathways: Biosynthesis of secondary metabolites; Cysteine and methionine metabolism; Glucosinolate biosynthesis; Valine, leucine and isoleucine biosynthesis; Valine, leucine and isoleucine degradation
MetaCyc pathways: L-homomethionine biosynthesis; L-leucine biosynthesis; L-leucine degradation I; L-leucine degradation III; L-leucine degradation IV (reductive Stickland reaction); L-leucine degradation V (oxidative Stickland reaction); L-methionine degradation III; dimethylsulfoniopropanoate biosynthesis III (algae and phytoplankton); ethene biosynthesis III (microbes); odd iso-branched-chain fatty acid biosynthesis

Protein:
- Mycobacterium tuberculosis, Mycobacterium tuberculosis H37Rv, no activity in Lactococcus lactis, Klebsiella pneumoniae, Klebsiella pneumoniae ATCC 13883, Mus musculus, Mus musculus C57BL/6 [Venos 2004, Martinez-Cuesta 2006, Heilbronn 1999, Tavares 2016]
- BCAT4 (Q9LE06) (ecotype Col-0); Arabidopsis thaliana [Schuster 2006]
- ybdL (P77806); Escherichia coli [Dolzan 2004]

Substrates and products:
- the enzyme does not use L-isoleucine (at 1 mM), L-valine (at 1 and 5 mM), 4-methyl-2-oxopentanoate (at 0.1 mM), 6-methylthio-2-oxohexanoate, 3-methyl-2-oxopentanoate, and 3-methyl-2-oxobutyrate as substrates (at 0.1 mM each); Arabidopsis thaliana [Schuster 2006]
- the enzyme does not use L-tryptophan, L-valine, L-asparagine, L-glutamate, and L-arginine as substrates; Escherichia coli [Dolzan 2004]
- the purified enzyme is unable to effectively utilize systems containing L-glutamate and oxaloacetate, L-glutamate and pyruvate, or L-alanine and 2-oxoglutarate; Klebsiella pneumoniae, Klebsiella pneumoniae ATCC 13883 [Heilbronn 1999]
- 2-oxo-4-methylthiobutanoate + an L-amino acid -> L-methionine + a 2-oxo acid (a wide range of L-amino acids are effective donors, with Asp, Glu, Phe, His, Ile, Leu, Asn, Gln, Trp, and Tyr all producing more than 0.5 nM of L-methionine/min/mg of protein. Glu, Phe, Trp, and Tyr are the preferred amino donors, catalyzing the formation of above 1100 nM L-methionine/min/mg of protein); Klebsiella pneumoniae, Klebsiella pneumoniae ATCC 13883 [Heilbronn 1999]
- 2-oxo-4-methylthiobutanoate + an L-amino acid -> L-methionine + a 2-oxo acid (isoleucine, leucine, and valine are the most effective substrates while glutamate and phenylalanine are also active as amino donors. Tyrosine and tryptophan have a much lesser ability to transaminate 2-oxo-4-methylthiobutanoate and all other L-amino acids are inactive); Mycobacterium tuberculosis [Venos 2004]
- 2-oxo-4-methylthiobutanoate + an L-amino acid <=> L-methionine + a 2-oxo acid (recombinant enzyme shows high activity with 2-oxo-4-methylthiobutanoate (100% activity at 0.1 and 2 mM)); Arabidopsis thaliana [Schuster 2006]
- 2-oxo-4-methylthiobutanoate + L-glutamate -> L-methionine + 2-oxoglutarate (while L-glutamate is capable of producing the highest maximum initial velocity for L-methionine production from 2-oxo-4-methylthiobutanoate, it is 5-10fold poorer in terms of substrate specificity when compared with L-tyrosine, L-tryptophan, and L-phenylalanine); Klebsiella pneumoniae, Klebsiella pneumoniae ATCC 13883 [Heilbronn 1999]
- 2-oxo-4-methylthiobutanoate + L-glutamate -> L-methionine + ?; Mycobacterium tuberculosis [Venos 2004]
- 2-oxo-4-methylthiobutanoate + L-isoleucine -> L-methionine + 2-oxo-methylvalerate; Mycobacterium tuberculosis [Venos 2004]
- 2-oxo-4-methylthiobutanoate + L-leucine <=> L-methionine + 2-oxo-isocaproate; Mycobacterium tuberculosis [Venos 2004]
- 2-oxo-4-methylthiobutanoate + L-phenylalanine -> L-methionine + 2-oxo-3-phenylpropanoate; Klebsiella pneumoniae, Klebsiella pneumoniae ATCC 13883 [Heilbronn 1999]
- 2-oxo-4-methylthiobutanoate + L-phenylalanine -> L-methionine + ?; Mycobacterium tuberculosis [Venos 2004]
- 2-oxo-4-methylthiobutanoate + L-tryptophan -> L-methionine + 3-(1H-indol-3-yl)-2-oxopropanoate; Klebsiella pneumoniae, Klebsiella pneumoniae ATCC 13883 [Heilbronn 1999]
- 2-oxo-4-methylthiobutanoate + L-tyrosine <=> L-methionine + 4-hydroxyhenylpyruvate; Klebsiella pneumoniae [Heilbronn 1999]
- 2-oxo-4-methylthiobutanoate + L-valine -> L-methionine + 2-oxo-isovalerate; Mycobacterium tuberculosis [Venos 2004]
- 4-methyl-2-oxopentanoate + ? <=> L-methionine + a 2-oxo acid (41% activity at 2 mM compared to 2-oxo-4-methylthiobutanoate); Arabidopsis thaliana [Schuster 2006]
- 5-methylthio-2-oxopentanoate + ? <=> L-methionine + a 2-oxo acid (48% activity at 0.1 mM and 53% activity at 2 mM compared to 2-oxo-4-methylthiobutanoate); Arabidopsis thaliana [Schuster 2006]
- L-histidine + a 2-oxo acid -> ? (88% activity compared to L-methionine (at 1 mM)); Escherichia coli [Dolzan 2004]
- L-homomethionine + a 2-oxo acid <=> ? (37% activity at 1 mM and 65% activity at 5 mM compared to L-methionine); Arabidopsis thaliana [Schuster 2006]
- L-leucine + a 2-oxo acid -> ? (11% activity compared to L-methionine (at 1 mM)); Escherichia coli [Dolzan 2004]
- L-leucine + a 2-oxo acid <=> 2-oxo-4-methylthiobutanoate + an L-amino acid (29% activity at 1 mM and 62% activity at 5 mM compared to 2-oxo-4-methylthiobutanoate); Arabidopsis thaliana [Schuster 2006]
- L-methionine + 2-oxo-isocaproate <=> 2-oxo-4-methylthiobutanoate + L-leucine; Mycobacterium tuberculosis [Venos 2004]
- L-methionine + 2-oxoglutarate <=> 2-oxo-4-methylthiobutanoate + L-glutamate; Klebsiella pneumoniae [Heilbronn 1999]
- L-methionine + a 2-oxo acid -> ? (the enzyme shows a preference for L-methionine (100% activity at 1 mM L-methionine)); Escherichia coli [Dolzan 2004]
- L-methionine + a 2-oxo acid <=> 2-oxo-4-methylthiobutanoate + an L-amino acid (recombinant enzyme shows high efficiency with L-methionine (100% activity at 1 and 5 mM)); Arabidopsis thaliana [Schuster 2006]
- L-phenylalanine + a 2-oxo acid -> ? (57% activity compared to L-methionine (at 1 mM)); Escherichia coli [Dolzan 2004]
- L-tyrosine + a 2-oxo acid -> ? (9% activity compared to L-methionine (at 1 mM)); Escherichia coli [Dolzan 2004]

Cofactors:
- pyridoxal 5'-phosphate; Mycobacterium tuberculosis, Klebsiella pneumoniae [Venos 2004, Heilbronn 1999]
- pyridoxal 5'-phosphate (dependent on. The active site contains a bound pyridoxal 5'-phosphate, covalently attached to the conserved active site lysine residue Lys236); Escherichia coli [Dolzan 2004]

Inhibitors (-):
- not inhibited by O-trimethylsilylhydroxylamine; Mycobacterium tuberculosis [Venos 2004]
- serine-O-sulfate and nitrophenylalanine have no inhibitory activity at 0.1 or 1 mM; Klebsiella pneumoniae [Heilbronn 1999]
- 3-nitrotyrosine (approximately 20% inhibition at 1 mM); Klebsiella pneumoniae [Heilbronn 1999]
- Canaline (about 50% residual activity at 1 mM); Mycobacterium tuberculosis [Venos 2004]
- Canaline (approximately 40% inhibition at 1 mM); Klebsiella pneumoniae [Heilbronn 1999]
- carboxymethoxylamine (complete inhibition at 1 mM); Klebsiella pneumoniae [Heilbronn 1999]
- carboxymethoxylamine (mixed-type inhibition, about 7% residual activity at 1 mM); Mycobacterium tuberculosis [Venos 2004]
- hydroxylamine-O-sulfonic acid (about 10% residual activity at 1 mM); Mycobacterium tuberculosis [Venos 2004]
- malate (approximately 20% inhibition at 1 mM); Klebsiella pneumoniae [Heilbronn 1999]
- O-allylhydroxylamine (mixed-type inhibition, about 10% residual activity at 1 mM); Mycobacterium tuberculosis [Venos 2004]
- O-Benzylhydroxylamine (mixed-type inhibition, about 10% residual activity at 1 mM); Mycobacterium tuberculosis [Venos 2004]
- O-ethylhydroxylamine (about 20% residual activity at 1 mM); Mycobacterium tuberculosis [Venos 2004]
- O-nitrobenzylhydroxylamine (about 30% residual activity at 1 mM); Mycobacterium tuberculosis [Venos 2004]
- O-pentafluorobenzylhydroxylamine (about 30% residual activity at 1 mM); Mycobacterium tuberculosis [Venos 2004]
- O-tert-butyldimethylsilylhydroxylamine (about 10% residual activity at 1 mM); Mycobacterium tuberculosis [Venos 2004]
- O-tert-butylhydroxylamine (mixed-type inhibition, about 7% residual activity at 1 mM); Mycobacterium tuberculosis [Venos 2004]
- O-tetrahydropyranylhydroxylamine (about 20% residual activity at 1 mM); Mycobacterium tuberculosis [Venos 2004]

Ki:
- 0.0082 mM for O-Benzylhydroxylamine (competitive inhibition, at pH 7.4, 37°C); Mycobacterium tuberculosis [Venos 2004]
- 0.01102 mM for O-tert-butylhydroxylamine (competitive inhibition, at pH 7.4, 37°C); Mycobacterium tuberculosis [Venos 2004]
- 0.02097 mM for carboxymethoxylamine (competitive inhibition, at pH 7.4, 37°C); Mycobacterium tuberculosis [Venos 2004]
- 0.02161 mM for O-allylhydroxylamine (competitive inhibition, at pH 7.4, 37°C); Mycobacterium tuberculosis [Venos 2004]
- 0.08408 mM for O-Benzylhydroxylamine (uncompetitive inhibition, at pH 7.4, 37°C); Mycobacterium tuberculosis [Venos 2004]
- 0.0856 mM for O-tert-butylhydroxylamine (uncompetitive inhibition, at pH 7.4, 37°C); Mycobacterium tuberculosis [Venos 2004]
- 0.1424 mM for carboxymethoxylamine (uncompetitive inhibition, at pH 7.4, 37°C); Mycobacterium tuberculosis [Venos 2004]
- 0.2 mM for O-allylhydroxylamine (Ki above 0.2 mM, uncompetitive inhibition, at pH 7.4, 37°C); Mycobacterium tuberculosis [Venos 2004]

KM:
- 0.045 mM for 2-oxo-4-methylthiobutanoate (recombinant enzyme, pH and temperature not specified in the publication); Arabidopsis thaliana [Schuster 2006]
- 0.93 mM for L-methionine (recombinant enzyme, pH and temperature not specified in the publication); Arabidopsis thaliana [Schuster 2006]
- 1.42 mM for L-tryptophan (recombinant enzyme, in 10 mM phosphate buffer (pH 7.4), 50 mM pyridoxal 5'-phosphate, at 37°C); Klebsiella pneumoniae [Heilbronn 1999]
- 1.77 mM for L-valine (apparent Km value, at pH 7.4, 37°C); Mycobacterium tuberculosis [Venos 2004]
- 11.93 mM for L-glutamate (recombinant enzyme, in 10 mM phosphate buffer (pH 7.4), 50 mM pyridoxal 5'-phosphate, at 37°C); Klebsiella pneumoniae [Heilbronn 1999]
- 2.01 mM for L-phenylalanine (recombinant enzyme, in 10 mM phosphate buffer (pH 7.4), 50 mM pyridoxal 5'-phosphate, at 37°C); Klebsiella pneumoniae [Heilbronn 1999]
- 2.01 mM for L-tyrosine (recombinant enzyme, in 10 mM phosphate buffer (pH 7.4), 50 mM pyridoxal 5'-phosphate, at 37°C); Klebsiella pneumoniae [Heilbronn 1999]
- 2.46 mM for 2-oxo-4-methylthiobutanoate (recombinant enzyme, with L-tyrosine as cosubstrate, in 10 mM phosphate buffer (pH 7.4), 50 mM pyridoxal 5'-phosphate, at 37°C); Klebsiella pneumoniae [Heilbronn 1999]
- 2.5 mM for L-leucine (apparent Km value, at pH 7.4, 37°C); Mycobacterium tuberculosis [Venos 2004]
- 2.85 mM for L-isoleucine (apparent Km value, at pH 7.4, 37°C); Mycobacterium tuberculosis [Venos 2004]
- 4.2 mM for 2-oxo-4-methylthiobutanoate (apparent Km value, with L-leucine as cosubstrate, at pH 7.4, 37°C); Mycobacterium tuberculosis [Venos 2004]
- 7.44 mM for L-phenylalanine (apparent Km value, at pH 7.4, 37°C); Mycobacterium tuberculosis [Venos 2004]
- 9.53 mM for L-glutamate (apparent Km value, at pH 7.4, 37°C); Mycobacterium tuberculosis [Venos 2004]

Specific activity:
- 0.00314 µmol/min/mg (crude recombinant enzyme, after incubation with 2 mM each amino acid (ADEFGHIKLNQRSTWY) and 1 mM 2-oxo-4-methylthiobutanoate in 10 mM phosphate buffer (pH 7.4), 50 mM pyridoxal 5'-phosphate, at 37°C); Klebsiella pneumoniae [Heilbronn 1999]
- 0.7227 µmol/min/mg (recombinant enzyme after 722.7fold purification, after incubation with 2 mM each amino acid (ADEFGHIKLNQRSTWY) and 1 mM 2-oxo-4-methylthiobutanoate in 10 mM phosphate buffer (pH 7.4), 50 mM pyridoxal 5'-phosphate, at 37°C); Klebsiella pneumoniae [Heilbronn 1999]

Function:
- metabolism (branched-chain aminotransferase4 is part of the chain elongation pathway in the biosynthesis of methionine-derived glucosinolates in Arabidopsis); Arabidopsis thaliana [Schuster 2006]
- metabolism (methionine transamination provides a route for the degradation and clearance of methionine. In addition to the transmethylation and transsulfuration pathways, methionine is also shunted down the transamination pathway. Methionine flux down the transamination pathway leads to activation of the GCN5 acetyltransferase. This promotes PGC-1 acetylation and inhibition, leading to the suppression of hepatic glucose production); Mus musculus [Tavares 2016]
- physiological function (methionine, through its metabolism via the transamination pathway, is able to potently suppress the PGC-1alpha-mediated hepatic gluconeogenic program in vitro. Methionine administration in vivo decreased Ppargc1a expression); Mus musculus [Tavares 2016]

Expression:
- up-regulated (branched-chain aminotransferase4 transcription is induced by wounding. Branched-chain aminotransferase4 mRNA accumulation is light dependent); Arabidopsis thaliana [Schuster 2006]

Localisation:
- cytosol; Arabidopsis thaliana [Schuster 2006]

Source tissue:
- hepatocyte; Mus musculus [Tavares 2016]
- liver; Mus musculus [Tavares 2016]
- phloem; Arabidopsis thaliana [Schuster 2006]

Subunits:
- homodimer (2 * 45000, SDS-PAGE); Klebsiella pneumoniae [Heilbronn 1999]
- homodimer (2 * 45647, X-ray crystallography); Escherichia coli [Dolzan 2004]

Molecular weight:
- 45000 Da (2 * 45000, SDS-PAGE); Klebsiella pneumoniae [Heilbronn 1999]
- 45647 Da (2 * 45647, X-ray crystallography); Escherichia coli [Dolzan 2004]
- 90000 Da (gel filtration); Klebsiella pneumoniae [Heilbronn 1999]

Crystal structure:
- hanging drop vapor diffusion method, using 0.2 M NaCl, 0.1 M sodium/potassium phosphate, pH 6.3, and 23.5% (w/v) PEG1000, at 20°C; Escherichia coli [Dolzan 2004]

Cloning:
- expressed in Escherichia coli BL21(DE3) cells; Klebsiella pneumoniae [Heilbronn 1999]
- expressed in Escherichia coli BL21(DE3) CodonPlus-RIL cells; Mycobacterium tuberculosis [Venos 2004]
- expressed in Escherichia coli C41 (DE3) cells; Escherichia coli [Dolzan 2004]

Purification:
- DEAE-Sepharose column chromatography, Red-120 Sepharose column chromatography, Mono-Q column chromatography, S200-Sephacryl gel filtration, and phenylethyl column chromatography; Klebsiella pneumoniae [Heilbronn 1999]
- Ni2+ affinity column chromatography; Mycobacterium tuberculosis [Venos 2004]
- Ni2+ affinity column chromatography and Superdex 200 pg gel filtration; Escherichia coli [Dolzan 2004]

Names used:
- BcaT; Mycobacterium tuberculosis [Venos 2004]
- BCAT4; Arabidopsis thaliana [Schuster 2006]
- branched-chain amino acid aminotransferase; Mycobacterium tuberculosis [Venos 2004]
- branched-chain aminotransferase4; Arabidopsis thaliana [Schuster 2006]
- KMAT; Klebsiella pneumoniae [Heilbronn 1999]
- methionine aminotransferase; Escherichia coli [Dolzan 2004]
- TyrAT; Klebsiella pneumoniae [Heilbronn 1999]
- tyrosine aminotransferase; Klebsiella pneumoniae [Heilbronn 1999]
- YbdL; Escherichia coli [Dolzan 2004]

References:
[Venos 2004] Venos, E.S.; Knodel, M.H.; Radford, C.L.; Berger, B.J. Branched-chain amino acid aminotransferase and methionine formation in Mycobacterium tuberculosis (2004), BMC Microbiol., 4, 39.
[Schuster 2006] Schuster, J.; Knill, T.; Reichelt, M.; Gershenzon, J.; Binder, S. Branched-chain aminotransferase4 is part of the chain elongation pathway in the biosynthesis of methionine-derived glucosinolates in Arabidopsis (2006), Plant Cell, 18, 2664-2679.
[Martinez-Cuesta 2006] Martinez-Cuesta, M.C.; Pelaez, C.; Eagles, J.; Gasson, M.J.; Requena, T.; Hanniffy, S.B. YtjE from Lactococcus lactis IL1403 Is a C-S lyase with alpha, gamma-elimination activity toward methionine (2006), Appl. Environ. Microbiol., 72, 4878-4884.
[Dolzan 2004] Dolzan, M.; Johansson, K.; Roig-Zamboni, V.; Campanacci, V.; Tegoni, M.; Schneider, G.; Cambillau, C. Crystal structure and reactivity of YbdL from Escherichia coli identify a methionine aminotransferase function (2004), FEBS Lett., 571, 141-146.
[Heilbronn 1999] Heilbronn, J.; Wilson, J.; Berger, B.J. Tyrosine aminotransferase catalyzes the final step of methionine recycling in Klebsiella pneumonia (1999), J. Bacteriol., 181, 1739-1747.
[Tavares 2016] Tavares, C.D.J.; Sharabi, K.; Dominy, J.E.; Lee, Y.; Isasa, M.; Orozco, J.M.; Jedrychowski, M.P.; Kamenecka, T.M.; Griffin, P.R.; Gygi, S.P.; Puigserver, P. The methionine transamination pathway controls hepatic glucose metabolism through regulation of the GCN5 acetyltransferase and the PGC-1alpha transcriptional coactivator (2016), J. Biol. Chem., 279, 10635-10645 .